ATP:(R)-3-phosphomevalonate 5-phosphotransferase
KEGG reaction R10780

## Equation
(R)-Mevalonate 3-phosphate + ATP <=> (R)-Mevalonate 3,5-bisphosphate + ADP

## Compounds
  ATP (C00002, C10H16N5O13P3)
  ADP (C00008, C10H15N5O10P2)
  (R)-Mevalonate 3-phosphate (C20847, C6H13O7P)
  (R)-Mevalonate 3,5-bisphosphate (C20848, C6H14O10P2)

## Substrate-product pairs
  ATP / ADP (RC00002)
  (R)-Mevalonate 3-phosphate / (R)-Mevalonate 3,5-bisphosphate (RC00017)

## Pathways
  Terpenoid backbone biosynthesis (map00900)
  Metabolic pathways (map01100)
  Biosynthesis of secondary metabolites (map01110)

## Modules
  C5 isoprenoid biosynthesis, mevalonate pathway, archaea (M00849)

## Enzymes
  mevalonate-3-phosphate 5-kinase (EC 2.7.1.186)

## Orthologs
  mevalonate-3-phosphate-5-kinase (K18690)

## Cross-references
  RHEA: 42891
